MNXR165341: reaction in the MetaNetX namespace

Reaction: acetyl-CoA (MNXM1104266) + O-acetyl-L-serine (MNXM418) = H(+) (MNXM1) + CoA (MNXM727276) + N,O-bisacetyl-L-serine (MNXM819470)
Mass and charge balanced.

The same reaction in each source database:
- MetaCyc RXN1R65-39: O-acetyl-L-serine + acetyl-CoA => N,O-bisacetyl-L-serine + coenzyme A + H+
